Subunit: ADSL
Organism: Homo sapiens

Complexes listed under this subunit:
- ADSL x4 [PDB; PDB:4flc, PDB:2vd6, PDB:2j91, PDB:4ffx]